Reactions recorded in ECMDB (Escherichia coli K-12 MG1655)

CDP-DG(19:1(9Z)/12:0) + L-Serine => PS(19:iso/12:0) + Cytidine monophosphate + Hydrogen ion (PW_R004781)
CDP-DG(10:0/10:0) + L-Serine => PS(10:0(3-OH)/10:0(3-OH)) + Cytidine monophosphate + Hydrogen ion (PW_R004804)
CDP-DG(10:0/10:0) + L-Serine => PS(10:0(3-OH)/10:0) + Cytidine monophosphate + Hydrogen ion (PW_R004806)
CDP-DG(10:0/10:0) + L-Serine => PS(10:0/10:0(3-OH)) + Cytidine monophosphate + Hydrogen ion (PW_R004813)
CDP-DG(10:0/12:0) + L-Serine => PS(10:0(3-OH)/12:0(3-OH)) + Cytidine monophosphate + Hydrogen ion (PW_R004815)
CDP-DG(10:0/12:0) + L-Serine => PS(10:0(3-OH)/12:0) + Cytidine monophosphate + Hydrogen ion (PW_R004818)
CDP-DG(10:0/12:0) + L-Serine => PS(10:0/12:0(3-OH)) + Cytidine monophosphate + Hydrogen ion (PW_R004821)
CDP-DG(10:0/14:0) + L-Serine => PS(10:0(3-OH)/14:0(3-OH)) + Cytidine monophosphate + Hydrogen ion (PW_R004824)
CDP-DG(10:0/14:0) + L-Serine => PS(10:0(3-OH)/14:0) + Cytidine monophosphate + Hydrogen ion (PW_R004826)
CDP-DG(10:0/14:0) + L-Serine => PS(10:0/14:0(3-OH)) + Cytidine monophosphate + Hydrogen ion (PW_R004831)
FAD + Stearoyl-CoA <=> FADH2 + Trans-Octadec-2-enoyl-CoA (PMID 21988831)
CDP-DG(10:0/15:0) + L-Serine => PS(10:0(3-OH)/15:0) + Cytidine monophosphate + Hydrogen ion (PW_R004835)
CDP-DG(10:0/15:0) + L-Serine => PS(10:0(3-OH)/15:0cyclo) + Cytidine monophosphate + Hydrogen ion (PW_R004838)
CDP-DG(10:0/16:0) + L-Serine => PS(10:0(3-OH)/16:0) + Cytidine monophosphate + Hydrogen ion (PW_R004842)
CDP-DG(10:0/16:1(9Z)) + L-Serine => PS(10:0(3-OH)/16:1(9Z)) + Cytidine monophosphate + Hydrogen ion (PW_R004846)
CDP-DG(10:0/18:0) + L-Serine => PS(10:0(3-OH)/18:1(9Z)) + Cytidine monophosphate + Hydrogen ion (PW_R004851)
CDP-DG(10:0/18:1(9Z)) + L-Serine => PS(10:0(3-OH)/18:1(9Z)) + Cytidine monophosphate + Hydrogen ion (PW_R004855)
CDP-DG(10:0/19:1(9Z)) + L-Serine => PS(10:0(3-OH)/19:0cycv8c) + Cytidine monophosphate + Hydrogen ion (PW_R004857)
CDP-DG(10:0/19:1(9Z)) + L-Serine => PS(10:0(3-OH)/19:iso) + Cytidine monophosphate + Hydrogen ion (PW_R004866)
CDP-DG(10:0/19:1(9Z)) + L-Serine => PS(10:0/19:iso) + Cytidine monophosphate + Hydrogen ion (PW_R004868)
CDP-DG(12:0/10:0) + L-Serine => PS(12:0(3-OH)/10:0(3-OH)) + Cytidine monophosphate + Hydrogen ion (PW_R004872)
Lauroyl-CoA + FAD <=> (2E)-Dodecenoyl-CoA + FADH2 (R03857; PMID 21988831)
CDP-DG(12:0/10:0) + L-Serine => PS(12:0(3-OH)/10:0) + Cytidine monophosphate + Hydrogen ion (PW_R004876)
CDP-DG(12:0/14:0) + L-Serine => PS(12:0(3-OH)/14:0(3-OH)) + Cytidine monophosphate + Hydrogen ion (PW_R004878)
CDP-DG(12:0/14:0) + L-Serine => PS(12:0(3-OH)/14:0) + Cytidine monophosphate + Hydrogen ion (PW_R004881)
CDP-DG(12:0/15:0) + L-Serine => PS(12:0(3-OH)/15:0) + Cytidine monophosphate + Hydrogen ion (PW_R004884)
CDP-DG(12:0/14:0) + L-Serine => PS(12:0/14:0(3-OH)) + Cytidine monophosphate + Hydrogen ion (PW_R004889)
CDP-DG(12:0/15:0) + L-Serine => PS(12:0(3-OH)/15:0cyclo) + Cytidine monophosphate + Hydrogen ion (PW_R004891)
CDP-DG(12:0/16:0) + L-Serine => PS(12:0(3-OH)/16:0) + Cytidine monophosphate + Hydrogen ion (PW_R004893)
CDP-DG(12:0/16:1(9Z)) + L-Serine => PS(12:0(3-OH)/16:1(9Z)) + Cytidine monophosphate + Hydrogen ion (PW_R004896)
CDP-DG(12:0/18:0) + L-Serine => PS(12:0(3-OH)/18:1(9Z)) + Cytidine monophosphate + Hydrogen ion (PW_R004899)
CDP-DG(12:0/18:1(9Z)) + L-Serine => PS(12:0(3-OH)/18:1(9Z)) + Cytidine monophosphate + Hydrogen ion (PW_R004901)
Decanoyl-CoA (N-C10:0CoA) + FAD <=> (2E)-Decenoyl-CoA + FADH2 (R04754; PMID 21988831)
CDP-DG(12:0/19:1(9Z)) + L-Serine => PS(12:0(3-OH)/19:0cycv8c) + Cytidine monophosphate + Hydrogen ion (PW_R004906)
CDP-DG(12:0/10:0) + L-Serine => PS(12:0/10:0(3-OH)) + Cytidine monophosphate + Hydrogen ion (PW_R004908)
CDP-DG(12:0/19:1(9Z)) + L-Serine => PS(12:0(3-OH)/19:iso) + Cytidine monophosphate + Hydrogen ion (PW_R004912)
CDP-DG(12:0/19:1(9Z)) + L-Serine => PS(12:0/19:iso) + Cytidine monophosphate + Hydrogen ion (PW_R004915)
CDP-DG(14:0/10:0) + L-Serine => PS(14:0(3-OH)/10:0(3-OH)) + Cytidine monophosphate + Hydrogen ion (PW_R004924)
CDP-DG(14:0/10:0) + L-Serine => PS(14:0(3-OH)/10:0) + Cytidine monophosphate + Hydrogen ion (PW_R004927)
CDP-DG(14:0/10:0) + L-Serine => PS(14:0/10:0(3-OH)) + Cytidine monophosphate + Hydrogen ion (PW_R004929)
CDP-DG(14:0/12:0) + L-Serine => PS(14:0(3-OH)/12:0(3-OH)) + Cytidine monophosphate + Hydrogen ion (PW_R004933)
CDP-DG(14:0/12:0) + L-Serine => PS(14:0(3-OH)/12:0) + Cytidine monophosphate + Hydrogen ion (PW_R004937)
CDP-DG(14:0/12:0) + L-Serine => PS(14:0/12:0(3-OH)) + Cytidine monophosphate + Hydrogen ion (PW_R004940)
D-Sedoheptulose 7-phosphate => D-Glycero-D-manno-heptose 7-phosphate (PMID 21988831)
CDP-DG(14:0/15:0) + L-Serine => PS(14:0(3-OH)/15:0) + Cytidine monophosphate + Hydrogen ion (PW_R004944)
CDP-DG(14:0/15:0) + L-Serine => PS(14:0(3-OH)/15:0cyclo) + Cytidine monophosphate + Hydrogen ion (PW_R004948)
CDP-DG(14:0/19:1(9Z)) + L-Serine => PS(14:0(3-OH)/19:0cycv8c) + Cytidine monophosphate + Hydrogen ion (PW_R004951)
CDP-DG(14:0/19:1(9Z)) + L-Serine => PS(14:0(3-OH)/19:iso) + Cytidine monophosphate + Hydrogen ion (PW_R004954)
CDP-DG(15:0/10:0) + L-Serine => PS(15:0/10:0(3-OH)) + Cytidine monophosphate + Hydrogen ion (PW_R004958)
CDP-DG(15:0/10:0) + L-Serine => PS(15:0cyclo/10:0(3-OH)) + Cytidine monophosphate + Hydrogen ion (PW_R004960)
CDP-DG(15:0/12:0) + L-Serine => PS(15:0/12:0(3-OH)) + Cytidine monophosphate + Hydrogen ion (PW_R004964)
CDP-DG(15:0/12:0) + L-Serine => PS(15:0cyclo/12:0(3-OH)) + Cytidine monophosphate + Hydrogen ion (PW_R004966)
CDP-DG(16:0/12:0) + L-Serine => PS(16:0/10:0(3-OH)) + Cytidine monophosphate + Hydrogen ion (PW_R004970)
CDP-DG(17:0cycw7c/17:0cycw7c) + L-Serine => PS(17:0cycw7c/17:0cycw7c) + Cytidine monophosphate + Hydrogen ion (PW_R005210)
L-Alanine-L-glutamate + Water => L-Alanine + L-Glutamate (PMID 21988831)
CDP-DG(14:0/18:1(9Z)) + L-Serine => PS(14:0/18:1(9Z)) + Cytidine monophosphate + Hydrogen ion (PW_R005215)
CDP-DG(19:0cycv8c/14:0) + L-Serine => PS(19:0cycv8c/14:0) + Cytidine monophosphate + Hydrogen ion (PW_R005224)
CDP-DG(19:0cycv8c/16:0) + L-Serine => PS(19:0cycv8c/16:0) + Cytidine monophosphate + Hydrogen ion (PW_R005229)
CDP-DG(14:0/16:0) + L-Serine => PS(14:0/16:0) + Cytidine monophosphate + Hydrogen ion (PW_R005233)
CDP-DG(17:0cycw7c/19:0cycv8c) + L-Serine => PS(17:0cycw7c/19:0cycv8c) + Cytidine monophosphate + Hydrogen ion (PW_R005241)